Reaction: 1,2-Diacylglycerol-Ld-Sm-Pool + H2O = Fatty-Acid-Ld-Sm-Pool + 1-Acylglycerol-Ld-Sm-Pool
Not balanced or not checked.

The same reaction in each source database:
- BiGG: 1-Acylglycerol-Ld-Sm-Pool + Fatty-Acid-Ld-Sm-Pool = H2O H2O + 1,2-Diacylglycerol-Ld-Sm-Pool

Names: Triacylglycerol Lipase

Source identifiers: BiGG HMR_0672
MetaNetX MNXR158368
